MAP4K4 (mitogen-activated protein kinase kinase kinase kinase 4)
Signalling relations curated in SPIKE. Organism: Homo sapiens.

- Upstream: ATM regulates (effect not stated) MAP4K4 by phosphorylation [Matsuoka 2007, PMID 17525332]
- Interacts with: STAU1 [PMID 14743216]; YBX3 [PMID 14743216]; SNAP91 [PMID 14743216]; IKBKG [PMID 14743216]; RPL10A [PMID 14743216]; DNAJA1 [PMID 14743216]; EDAR (IP) [PMID 11035039]; STUB1 [PMID 14743216]; KIF26B (Y2H) [PMID 20936779]; NPM1 [PMID 14743216]; YBX1 [PMID 14743216]; SFPQ [PMID 14743216]; BIRC2 (IP) [PMID 18022362]; SLC9A1 (Y2H) [PMID 20936779]; TRAF3 [PMID 14743216]; TRAF6 (IP) [PMID 16286467]; HSP90AA1 [PMID 14743216]; TUBA3C [PMID 14743216]; ILF2 [PMID 14743216]; HNRNPM [PMID 14743216]; TUBB [PMID 14743216]; TIMM50 [PMID 14743216]; GLUL [PMID 14743216]; EXOSC10 [PMID 14743216]; POP5 [PMID 14743216]
- Interacts with: RUVBL2 [PMID 14743216]; DCHS1 [PMID 14743216]; RSL1D1 [PMID 14743216]; DDX3X [PMID 14743216]; RPL5 [PMID 14743216]; RPL10 [PMID 14743216]; RPL7A [PMID 14743216]; RPL6 [PMID 14743216]; RPL13 [PMID 14743216]; RPL32 [PMID 14743216]; RUVBL1 [PMID 14743216]; PABPC1 [PMID 14743216]; CHUK [PMID 9520446]; RPS18 [PMID 14743216]; RPS4X [PMID 14743216]; RPS3A [PMID 14743216]; HSPA8 [PMID 14743216]; KIF5A (Y2H) [PMID 20936779]; ACTG1 [PMID 14743216]; GLUD1 [PMID 14743216]; PRIM1 [PMID 14743216]; H2BC21 (Y2H) [PMID 20936779]; PRKCE (Y2H) [PMID 20936779]; C1QBP [PMID 14743216]; HSPA5 [PMID 14743216]
- Interacts with: HNRNPU [PMID 14743216]; GAPDH [PMID 14743216]; IKBKB [PMID 9520446]; DDX5 [PMID 14743216]; HSPA9 [PMID 14743216]; HNRNPA1 [PMID 14743216]; ATP5PF [PMID 14743216]; H1-4 [PMID 14743216]; DHX9 [PMID 14743216]; GRWD1 [PMID 14743216]; TSR1 [PMID 14743216]; PELP1 [PMID 14743216]; HSP90AB1 [PMID 14743216]; RRP12 [PMID 14743216]